Sonic hedgehog (Shh) signaling pathway in a mammalian system
Sonic Hedgehog Signaling in Thyroid Cancer. Xiulong Xu, et al. Front Endocrinol (Lausanne). 2017;8:284. PMC5670164, F1

The sonic hedgehog (Shh) signaling pathway in a mammalian system. Hedgehog (HH) ligand proteins are processed in the cytosol by autoproteolytical cleavage to generate an N-terminal subunit, which is further modified by the addition of palmitoyl and cholesterol moieties. The lipidated Shh is stored in the lipid-rich microdomain on the cell surface but is released by cooperative action of Dispatched and Scube 2. In the absence of ligand binding, Patched (Ptch) restrains Smoothened (Smo) in the cytosol and keeps it as an inactive dimer. Glioma-associated oncogene (Gli) is located at the ciliary tip where it interacts with and is repressed by Suppressor of fused (SuFu). Upon HH binding, Ptch releases Smo and allows it to translocate into the cytoplasmic membrane of the ciliary tip where it cooperates with KIF3a and Arrb2 to disrupt the interaction of SuFu and Gli. Freed Gli is then translocated into the nucleus to activate the transcription of its target genes such as Snail, Shh, and Ptch.

Candidate Homo sapiens genes, from OCR of the figure and alias matching: SHH, IHH, DHH, SCUBE2, SMO, HHIP, KIF3A
